MNXR166727: 2-hydroxyisoflavanone synthase

Reaction: reduced [NADPH--hemoprotein reductase] + (2S)-liquiritigenin + O2 = oxidized [NADPH--hemoprotein reductase] + (2R,3S)-2,4',7-trihydroxyisoflavanone + H2O
Not balanced or not checked.
EC numbers: 1.14.14.87 (2-hydroxyisoflavanone synthase)

The same reaction in each source database:
- Rhea 31723: (2S)-liquiritigenin + reduced [NADPH--hemoprotein reductase] + O2 = (2R,3S)-2,4',7-trihydroxyisoflavanone + oxidized [NADPH--hemoprotein reductase] + H2O + H(+)
